BioModels BIOMD0000000357: Lee2010_ThrombinActivation_OneForm_reduced

Organism: Eukaryota
Publication: PMID 20435402
Annotated as: GO:0007596, GO:0003804

Compartments: compartment (size 1)

Species
- E: initial 0.00015; PR:000007294
- E_P_1: initial 0; PR:000007294; PR:000007299
- P: initial 1; PR:000007299
- M: initial 0; PR:000007299
- E_M: initial 0; PR:000007299; PR:000007294
- T: initial 0; PR:000007299
- E_P_2: initial 0; PR:000007299; PR:000007294
- P2: initial 0; PR:000007299
- E_P2: initial 0; PR:000007294; PR:000007299

Reactions
1. r1: E + P <=> E_P_1
   rate = compartment * (k1 * E * P - j1 * E_P_1)
2. r2: E_P_1 => E + M
   rate = compartment * k2 * E_P_1
   EC 3.4.21.6, GO:0004252
3. r5: E + M <=> E_M
   rate = compartment * (k3a * E * M - j3a * E_M)
4. r7: E_M => E + T
   rate = compartment * k4a * E_M
   EC 3.4.21.6, GO:0004252
5. r8: E + P <=> E_P_2
   rate = compartment * (k5 * E * P - j5 * E_P_2)
6. r9: E_P_2 => E + P2
   rate = compartment * k6 * E_P_2
   EC 3.4.21.6, GO:0004252
7. r12: E + P2 <=> E_P2
   rate = compartment * (k7a * E * P2 - j7a * E_P2)
8. r14: E_P2 => E + T
   rate = compartment * k8a * E_P2
   EC 3.4.21.6, GO:0004252

Parameters
k1 = 91.8; k2 = 82.4; k3a = 151.5; k4a = 209.9; k5 = 5.16; k6 = 32.3; k7a = 4.7; k8a = 42.6; j1 = 33.4; j3a = 0.185; j5 = 21.8; j7a = 2.66e-05